PipR regulon
Streptococcus suis 05ZYH33, RegPrecise 3

Biological process: Phage infection protein
Regulator family: TetR
Regulator locus tag: SSU05_0260
Regulog: PipR - Streptococcaceae
Regulator type: Transcription factor
Size: 2 genes in 2 operons
Method: comparative genomics reconstruction; positions are relative to the first gene's start codon

Regulated operons:
Operon pipR
  Site: TTTAGACACTGTGTCTAAA at -39 (score 6.2)
  pipR (SSU05_0260): Transcriptional regulator, TetR family
Operon pip
  Site: TTTAGACACAGTGTCTAAA at -60 (score 6.2)
  pip (SSU05_0261): Phage infection protein
